DYNC1H1 mutation
KEGG variant 1778v1, Homo sapiens
Type: Loss of function
Gene: DYNC1H1  cytoplasmic dynein 1 heavy chain 1

Variations:
* mutations; OmimVar: 600112

Networks:
* Regulation of kinetochore-microtubule interactions (nt06515)
* Cytoskeleton in neurons (nt06541)

Diseases:
* Charcot-Marie-Tooth disease (H00264)
* Spinal muscular atrophy (H00455)
* Autosomal dominant intellectual developmental disorder (H00773)
* Complex cortical dysplasia with other brain malformations (H01881)

References:
* Weedon MN et al. Exome sequencing identifies a DYNC1H1 mutation in a large pedigree with dominant axonal Charcot-Marie-Tooth disease. Am J Hum Genet 89:308-12 (2011) doi:10.1016/j.ajhg.2011.07.002
* Willemsen MH et al. Mutations in DYNC1H1 cause severe intellectual disability with neuronal migration defects. J Med Genet 49:179-83 (2012) doi:10.1136/jmedgenet-2011-100542
* Harms MB et al. Mutations in the tail domain of DYNC1H1 cause dominant spinal muscular atrophy. Neurology 78:1714-20 (2012) doi:10.1212/WNL.0b013e3182556c05
